MNXR123609: cis,cis-delta17,29-3-oxo-C48:2-[acyl-carrier protein] reductase

Reaction: O-[S-(3R-hydroxy-17Z,29Z-octatetracontadienoylpantetheine)-4'-phosphoryl]-L-serine residue + NADP(+) = O-[S-3-oxo-(17Z,29Z-octatetracontadienoylpantetheine)-4'-phosphoryl]-L-serine residue + H(+) + NADPH
Mass and charge balanced.
Compounds:
- O-[S-(3R-hydroxy-17Z,29Z-octatetracontadienoylpantetheine)-4'-phosphoryl]-L-serine residue (MNXM11030; chebi:87907), C62H115N3O10PS*2, charge -1, SMILES [*]N[C@@H](COP(=O)([O-])OCC(C)(C)[C@@H](O)C(=O)NCCC(=O)NCCSC(=O)C[C@H](O)CCCCCCCCCCCCC/C=C\CCCCCCCCCC/C=C\CCCCCCCCCCCCCCCCCC)C([*])=O
- NADP(+) (MNXM5; chebi:58349), C21H25N7O17P3, charge -3, SMILES NC(=O)C1=CC=C[N+]([C@@H]2O[C@H](COP(=O)([O-])OP(=O)([O-])OC[C@H]3O[C@@H](N4C=NC5=C4N=CN=C5N)[C@H](OP(=O)([O-])[O-])[C@@H]3O)[C@@H](O)[C@H]2O)=C1
- O-[S-3-oxo-(17Z,29Z-octatetracontadienoylpantetheine)-4'-phosphoryl]-L-serine residue (MNXM11031; chebi:87906), C62H113N3O10PS*2, charge -1, SMILES [*]N[C@@H](COP(=O)([O-])OCC(C)(C)[C@@H](O)C(=O)NCCC(=O)NCCSC(=O)CC(=O)CCCCCCCCCCCCC/C=C\CCCCCCCCCC/C=C\CCCCCCCCCCCCCCCCCC)C([*])=O
- H(+) (MNXM1; mnx:PROTON), H, charge 1, SMILES [H+]
- NADPH (MNXM738702; chebi:57783), C21H26N7O17P3, charge -4, SMILES NC(=O)C1=CN([C@@H]2O[C@H](COP(=O)([O-])OP(=O)([O-])OC[C@H]3O[C@@H](N4C=NC5=C4N=CN=C5N)[C@H](OP(=O)([O-])[O-])[C@@H]3O)[C@@H](O)[C@H]2O)C=CC1
EC numbers: 1.1.1.100 (3-oxoacyl-[acyl-carrier-protein] reductase); 1.1.1.M9

The same reaction in each source database:
- MetaCyc RXN1G-717 (cis,cis-delta17,29-3-oxo-C48:2-[acyl-carrier protein] reductase): a cis,cis-delta17,29-3-hydroxyC48:2-[acp] + NADP+ <= a cis,cis-delta17,29-3-oxo-C48:2-[acp] + NADPH + H+
- ModelSEED rxn26695 (cis,cis-delta17,29-3-oxo-C48:2-[acyl-carrier protein] reductase; RXN1G-717.c): NADPH + H+ + a cis,cis-delta17,29-3-oxo-C48:2-[acp] = NADP + a cis,cis-delta17,29-3-hydroxyC48:2-[acp]
- ModelSEED rxn38648 (cis,cis-delta17,29-3-oxo-C48:2-[acyl-carrier protein] reductase; RXN1G-717.d): NADPH + H+ + a cis,cis-delta17,29-3-oxo-C48:2-[acp] = NADP + a cis,cis-delta17,29-3-hydroxyC48:2-[acp]
- ModelSEED rxn38649 (cis,cis-delta17,29-3-oxo-C48:2-[acyl-carrier protein] reductase; RXN1G-717.m): NADPH + H+ + a cis,cis-delta17,29-3-oxo-C48:2-[acp] = NADP + a cis,cis-delta17,29-3-hydroxyC48:2-[acp]
- ModelSEED rxn38650 (cis,cis-delta17,29-3-oxo-C48:2-[acyl-carrier protein] reductase; RXN1G-717.n): NADPH + H+ + a cis,cis-delta17,29-3-oxo-C48:2-[acp] = NADP + a cis,cis-delta17,29-3-hydroxyC48:2-[acp]
